MNXR134888: 7-methyl-trans-oct-2-enoyl-ACP:NADP+ oxidoreductase (A-specific)

Reaction: NADP(+) + 7-methyl-octanoyl-ACP = NADPH + 7-methyl-trans-oct-2-enoyl-ACP
Not balanced or not checked.
Compounds:
- NADP(+) (MNXM5; chebi:58349), C21H25N7O17P3, charge -3, SMILES NC(=O)C1=CC=C[N+]([C@@H]2O[C@H](COP(=O)([O-])OP(=O)([O-])OC[C@H]3O[C@@H](N4C=NC5=C4N=CN=C5N)[C@H](OP(=O)([O-])[O-])[C@@H]3O)[C@@H](O)[C@H]2O)=C1
- 7-methyl-octanoyl-ACP (MNXM8209; seedM:cpd11528)
- NADPH (MNXM738702; chebi:57783), C21H26N7O17P3, charge -4, SMILES NC(=O)C1=CN([C@@H]2O[C@H](COP(=O)([O-])OP(=O)([O-])OC[C@H]3O[C@@H](N4C=NC5=C4N=CN=C5N)[C@H](OP(=O)([O-])[O-])[C@@H]3O)[C@@H](O)[C@H]2O)C=CC1
- 7-methyl-trans-oct-2-enoyl-ACP (MNXM8210; seedM:cpd11527)
EC numbers: 1.3.1.0

The same reaction in each source database:
- ModelSEED rxn05391 (7-methyl-trans-oct-2-enoyl-ACP:NADP+ oxidoreductase (A-specific)): NADPH + H+ + 7-methyl-trans-oct-2-enoyl-ACP = NADP + 7-methyl-octanoyl-ACP
